MNXR172367: reaction in the MetaNetX namespace

Reaction: o-Succinyl-ADP-ribose (MNXM1099847) + nicotinamide (MNXM216) + tripeptide (MNXM733318) = Succinyl-protein (MNXM1099848) + NAD(+) (MNXM8)
Not balanced or not checked.
Compounds:
- o-Succinyl-ADP-ribose (MNXM1099847; sabiorkM:30373)
- nicotinamide (MNXM216; chebi:17154), C6H6N2O, charge 0, SMILES NC(=O)C1=CC=CN=C1
- tripeptide (MNXM733318; chebi:47923), C6H8N3O4*3, charge 0, SMILES [*]C(N)C(=O)NC([*])C(=O)NC([*])C(=O)O
- Succinyl-protein (MNXM1099848; sabiorkM:30374)
- NAD(+) (MNXM8; chebi:57540), C21H26N7O14P2, charge -1, SMILES NC(=O)C1=CC=C[N+]([C@@H]2O[C@H](COP(=O)([O-])OP(=O)([O-])OC[C@H]3O[C@@H](N4C=NC5=C4N=CN=C5N)[C@H](O)[C@@H]3O)[C@@H](O)[C@H]2O)=C1
EC numbers: 3.5.1

The same reaction in each source database:
- SABIO-RK 14509: NAD+ + Succinyl-protein = Nicotinamide + Protein + o-Succinyl-ADP-ribose
